Atp10d (MGI:MGI:2450125)
Organism: Mus musculus
Type: Gene Ontology causal activity model

Other statements:
- Atp10d (located in mitochondrion) [high throughput direct assay: PMID 18614015]